CMTM2: pathway-derived functional interactions
Reactome functional interaction network. Organism: Homo sapiens.

CMTM2 inhibits (-) and is acted on by [activation, inhibition] AR.